MNXR204425: reaction in the MetaNetX namespace

Reaction: diphosphate + Chlorophyll a + 2 H(+) = Chlorophyllide + (E)-3,7,11,15-tetramethylhexadec-2-en-1-yl diphosphate
Mass and charge balanced.
Compounds:
- diphosphate (MNXM11; chebi:33019), HO7P2, charge -3, SMILES [H]OP(=O)([O-])OP(=O)([O-])[O-]
- Chlorophyll a (MNXM1582135; vmhM:chloropha), C55H73MgN4O5, charge 1, SMILES C=CC1=C(C)/C2=C/C3=N/C(=C4\C5=N/C(=C\C6=C(CC)C(C)=C(/C=C/1N2)[N-]6)C(C)=C5C(=O)[C@@H]4C(=O)OC)[C@@H](CCC(=O)OC/C=C(\C)CCC[C@H](C)CCC[C@H](C)CCCC(C)C)[C@@H]3C.[Mg+2]
- H(+) (MNXM1; mnx:PROTON), H, charge 1, SMILES [H+]
- Chlorophyllide (MNXM1582136; vmhM:chlphyllide), C35H34MgN4O5, charge 0, SMILES C=CC1=C(C)/C2=C/C3=N/C(=C4\C5=N/C(=C\C6=C(CC)C(C)=C(/C=C/1[N-]2)N6)C(C)=C5C(=O)[C@@H]4C(=O)OC)[C@@H](CCC(=O)[O-])[C@@H]3C.[Mg+2]
- (E)-3,7,11,15-tetramethylhexadec-2-en-1-yl diphosphate (MNXM741280; chebi:18187), C20H42O7P2, charge 0, SMILES C/C(=C\COP(=O)(O)OP(=O)(O)O)CCCC(C)CCCC(C)CCCC(C)C

The same reaction in each source database:
- VMH CHLOROPHCPT: Chlorophyllide + Phytyl diphosphate => Diphosphate + Chlorophyll a
